Pathway figure: Molecular mechanisms of chemoresistance in cancers
Paper: The molecular mechanisms of chemoresistance in cancers. Hua-Chuan Zheng. Oncotarget. 2017 Aug 29;8(35):59950-59964. PMC5601792, F4
Automatic matches of the figure's words to Mus musculus gene names (unchecked): Ctnnb1, Zeb1, Myc

Caption: Activated CD147 might increase tumor invasion by inducing the release of MMPs and uPA in the surrounding stromal cells. It also stimulates tumor angiogenesis by elevating VEGF and MMP expression in neighboring fibroblasts and epithelial cells via microvesicle shedding. Hyaluronan, caveolin, or integrin α3β1 interacts with CD147 in cancer cells and enhances the effect of CD147 on adhesion, invasion and MMPs secretion. Up-regulated CD147 expression is induced by TGF-β coupled with epithelial-mesenchymal transition, and targets PIP3, No/cGMP, and MAPK to induce EMT for cancer invasion and metastasis. Additionally, CD147 suppresses the mitochondria-dependent apoptosis via Bcl-2 and Bcl-xL. CD147 expression is controlled by the cell survival PI3K/Akt/GSK3β signaling pathway, and is directly regulated by the transcription factor Slug. CD147 overexpression promotes the nuclear translocation of β-catenin, which up-regulates the transcriptional level of TCF-4, VEGF and Zeb1.
